Organism: Haemophilus influenzae (strain PittEE)

Sub-pathway: D-glycero-alpha-D-manno-heptose 7-phosphate and D-glycero-beta-D-manno-heptose 7-phosphate from sedoheptulose 7-phosphate
Step 1 of 1: Phosphoheptose isomerase, gene gmhA (CGSHiEE_06140), UniProt A5UCS8, EC 5.3.1.28
  2 D-sedoheptulose 7-phosphate = D-glycero-alpha-D-manno-heptose 7-phosphate + D-glycero-beta-D-manno-heptose 7-phosphate [RHEA:27489]
  Cofactors: Zn(2+)
  Location: Cytoplasm
  Function: Catalyzes the isomerization of sedoheptulose 7-phosphate in D-glycero-D-manno-heptose 7-phosphate.
  Evidence for the pathway: by sequence model

Pathway: D-glycero-D-manno-heptose 7-phosphate biosynthesis (carbohydrate biosynthesis) in Haemophilus influenzae (strain PittEE).
